enabled by DMO2 Scer
Organism: Saccharomyces cerevisiae S288C
Type: Gene Ontology causal activity model
Gene products: DMO2

Other statements:
- DMO2 (located in peroxisome) [direct assay: PMID 36164978]